Phosphatidylinositol 3-kinase catalytic subunit type 3 (gene PIK3C3, UniProt Q8NEB9, HMDBP03992, locus 18q12.3); also called PI3-kinase type 3, PI3K type 3, Phosphatidylinositol 3-kinase p100 subunit, Phosphoinositide-3-kinase class 3, PtdIns-3-kinase type 3, hVps34

Organism: Homo sapiens
EC: 2.7.1.137
General function: Involved in binding
Specific function: Catalytic subunit of the PI3K complex. Involved in the transport of lysosomal enzyme precursors to lysosomes
Domains: PI3_PI4_kinase (PF00454), PI3K_C2 (PF00792), PI3Ka (PF00613)

Associated metabolites:
Phosphatidylinositol-3,4,5-trisphosphate; PI(16:0/16:0); PI(16:0/16:1(9Z)); PI(16:0/16:2(9Z,12Z)); PI(16:0/18:0); PI(16:0/18:1(11Z)); PI(16:0/18:1(9Z)); PI(16:0/18:2(9Z,12Z)); PI(16:0/20:0); PI(16:0/20:2(11Z,14Z)); PI(16:0/20:3(5Z,8Z,11Z)); PI(16:0/20:3(8Z,11Z,14Z)); PI(16:0/20:4(5Z,8Z,11Z,14Z)); PI(16:0/20:4(8Z,11Z,14Z,17Z)); PI(16:0/22:2(13Z,16Z)); PI(16:0/22:3(10Z,13Z,16Z)); PI(16:0/22:4(10Z,13Z,16Z,19Z)); PI(16:0/22:4(7Z,10Z,13Z,16Z)); PI(16:0/22:5(4Z,7Z,10Z,13Z,16Z)); PI(16:0/22:5(7Z,10Z,13Z,16Z,19Z)); PI(16:1(9Z)/16:0); PI(16:1(9Z)/16:1(9Z)); PI(16:1(9Z)/18:0); PI(16:1(9Z)/18:1(11Z)); PI(16:1(9Z)/18:1(9Z)); PI(16:2(9Z,12Z)/16:0); PI(16:2(9Z,12Z)/18:0); PI(16:2(9Z,12Z)/22:3(10Z,13Z,16Z)); PI(18:0/16:0); PI(18:0/16:1(9Z)); PI(18:0/16:2(9Z,12Z)); PI(18:0/18:0); PI(18:0/18:2(9Z,12Z)); PI(18:0/18:3(6Z,9Z,12Z)); PI(18:0/18:3(9Z,12Z,15Z)); PI(18:0/20:2(11Z,14Z)); PI(18:0/20:3(5Z,8Z,11Z)); PI(18:0/20:3(8Z,11Z,14Z)); PI(18:0/20:4(5Z,8Z,11Z,14Z)); PI(18:0/20:4(8Z,11Z,14Z,17Z)); PI(18:0/22:4(10Z,13Z,16Z,19Z)); PI(18:0/22:4(7Z,10Z,13Z,16Z)); PI(18:0/22:5(4Z,7Z,10Z,13Z,16Z)); PI(18:0/22:5(7Z,10Z,13Z,16Z,19Z)); PI(18:0/22:6(4Z,7Z,10Z,13Z,16Z,19Z)); PI(18:1(11Z)/16:0); PI(18:1(11Z)/16:1(9Z)); PI(18:1(11Z)/18:1(11Z)); PI(18:1(11Z)/18:1(9Z)); PI(18:1(11Z)/18:2(9Z,12Z)); PI(18:1(11Z)/18:3(6Z,9Z,12Z)); PI(18:1(11Z)/18:3(9Z,12Z,15Z)); PI(18:1(11Z)/20:1(11Z)); PI(18:1(11Z)/20:3(5Z,8Z,11Z)); PI(18:1(11Z)/20:3(8Z,11Z,14Z)); PI(18:1(11Z)/20:4(5Z,8Z,11Z,14Z)); PI(18:1(11Z)/20:4(8Z,11Z,14Z,17Z)); PI(18:1(9Z)/16:0); PI(18:1(9Z)/16:1(9Z)); PI(18:1(9Z)/18:1(11Z)); PI(18:1(9Z)/18:1(9Z)); PI(18:1(9Z)/18:2(9Z,12Z)); PI(18:1(9Z)/18:3(6Z,9Z,12Z)); PI(18:1(9Z)/18:3(9Z,12Z,15Z)); PI(18:1(9Z)/20:1(11Z)); PI(18:1(9Z)/20:3(5Z,8Z,11Z)); PI(18:1(9Z)/20:3(8Z,11Z,14Z)); PI(18:1(9Z)/20:4(5Z,8Z,11Z,14Z)); PI(18:1(9Z)/20:4(8Z,11Z,14Z,17Z)); PI(18:2(9Z,12Z)/16:0); PI(18:2(9Z,12Z)/18:0); PI(18:2(9Z,12Z)/18:1(11Z)); PI(18:2(9Z,12Z)/18:1(9Z)); PI(18:2(9Z,12Z)/18:2(9Z,12Z)); PI(18:2(9Z,12Z)/20:0); PI(18:2(9Z,12Z)/20:1(11Z)); PI(18:2(9Z,12Z)/20:2(11Z,14Z)); PI(18:2(9Z,12Z)/20:3(5Z,8Z,11Z)); PI(18:2(9Z,12Z)/20:3(8Z,11Z,14Z)); PI(18:2(9Z,12Z)/22:2(13Z,16Z)); PI(18:2(9Z,12Z)/22:3(10Z,13Z,16Z)); PI(18:3(6Z,9Z,12Z)/18:0); PI(18:3(6Z,9Z,12Z)/18:1(11Z)); PI(18:3(6Z,9Z,12Z)/18:1(9Z)); PI(18:3(6Z,9Z,12Z)/22:3(10Z,13Z,16Z)); PI(18:3(9Z,12Z,15Z)/18:0); PI(18:3(9Z,12Z,15Z)/18:1(11Z)); PI(18:3(9Z,12Z,15Z)/18:1(9Z)); PI(18:3(9Z,12Z,15Z)/22:3(10Z,13Z,16Z)); PI(20:0/16:0); PI(20:0/18:2(9Z,12Z)); PI(20:0/20:3(8Z,11Z,14Z)); PI(20:0/20:4(5Z,8Z,11Z,14Z)); PI(20:1(11Z)/18:1(11Z)); PI(20:1(11Z)/18:1(9Z)); PI(20:1(11Z)/18:2(9Z,12Z)); PI(20:1(11Z)/20:4(5Z,8Z,11Z,14Z)); PI(20:1(11Z)/20:4(8Z,11Z,14Z,17Z)); PI(20:2(11Z,14Z)/16:0); PI(20:2(11Z,14Z)/18:0); PI(20:2(11Z,14Z)/18:2(9Z,12Z)); PI(20:2(11Z,14Z)/20:2(11Z,14Z)); PI(20:3(5Z,8Z,11Z)/16:0); PI(20:3(5Z,8Z,11Z)/18:0); PI(20:3(5Z,8Z,11Z)/18:1(11Z)); PI(20:3(5Z,8Z,11Z)/18:1(9Z)); PI(20:3(5Z,8Z,11Z)/18:2(9Z,12Z)); PI(20:3(5Z,8Z,11Z)/20:3(5Z,8Z,11Z)); PI(20:3(5Z,8Z,11Z)/20:3(8Z,11Z,14Z)); PI(20:3(8Z,11Z,14Z)/16:0); PI(20:3(8Z,11Z,14Z)/18:0); PI(20:3(8Z,11Z,14Z)/18:1(11Z)); PI(20:3(8Z,11Z,14Z)/18:1(9Z)); PI(20:3(8Z,11Z,14Z)/18:2(9Z,12Z)); PI(20:3(8Z,11Z,14Z)/20:3(5Z,8Z,11Z)); PI(20:3(8Z,11Z,14Z)/20:3(8Z,11Z,14Z)); PI(20:4(5Z,8Z,11Z,14Z)/16:0); PI(20:4(5Z,8Z,11Z,14Z)/18:0); PI(20:4(5Z,8Z,11Z,14Z)/18:1(11Z)); PI(20:4(5Z,8Z,11Z,14Z)/18:1(9Z)); PI(20:4(5Z,8Z,11Z,14Z)/20:0); PI(20:4(5Z,8Z,11Z,14Z)/20:1(11Z)); PI(20:4(8Z,11Z,14Z,17Z)/16:0); PI(20:4(8Z,11Z,14Z,17Z)/18:0); PI(20:4(8Z,11Z,14Z,17Z)/18:1(11Z)); PI(20:4(8Z,11Z,14Z,17Z)/18:1(9Z)); PI(20:4(8Z,11Z,14Z,17Z)/20:0); PI(20:4(8Z,11Z,14Z,17Z)/20:1(11Z)); PI(22:2(13Z,16Z)/16:0); PI(22:2(13Z,16Z)/18:2(9Z,12Z)); PI(22:3(10Z,13Z,16Z)/16:0); PI(22:3(10Z,13Z,16Z)/16:2(9Z,12Z)); PI(22:3(10Z,13Z,16Z)/18:2(9Z,12Z)); PI(22:3(10Z,13Z,16Z)/18:3(6Z,9Z,12Z)); PI(22:3(10Z,13Z,16Z)/18:3(9Z,12Z,15Z)); PI(22:4(10Z,13Z,16Z,19Z)/16:0); PI(22:4(10Z,13Z,16Z,19Z)/18:0); PI(22:4(7Z,10Z,13Z,16Z)/16:0); PI(22:4(7Z,10Z,13Z,16Z)/18:0); PI(22:5(4Z,7Z,10Z,13Z,16Z)/16:0); PI(22:5(4Z,7Z,10Z,13Z,16Z)/18:0); PI(22:5(7Z,10Z,13Z,16Z,19Z)/16:0); PI(22:5(7Z,10Z,13Z,16Z,19Z)/18:0); PI(22:6(4Z,7Z,10Z,13Z,16Z,19Z)/18:0); PIP(16:0/22:4(10Z,13Z,16Z,19Z)); PIP(16:0/18:0); PIP(16:0/18:1(11Z)); PIP[3'](16:0/18:1(9Z)); PIP(16:0/18:2(9Z,12Z)); PIP(16:0/20:1(11Z)); PIP(16:0/20:2(11Z,14Z)); PIP(16:0/20:3(5Z,8Z,11Z)); PIP(16:0/20:3(8Z,11Z,14Z)); PIP(16:0/20:4(5Z,8Z,11Z,14Z)); PIP(16:0/20:4(8Z,11Z,14Z,17Z)); PIP(16:0/22:2(13Z,16Z)); PIP(16:0/22:4(7Z,10Z,13Z,16Z)); PIP(16:0/22:5(4Z,7Z,10Z,13Z,16Z)); PIP(16:0/22:5(7Z,10Z,13Z,16Z,19Z)); PIP(16:1(9Z)/16:1(9Z)); PIP(16:1(9Z)/18:0); PIP(16:1(9Z)/18:1(11Z)); PIP(16:1(9Z)/18:1(9Z)); PIP(16:2(9Z,12Z)/16:0); PIP(16:2(9Z,12Z)/18:0); PIP(16:2(9Z,12Z)/22:3(10Z,13Z,16Z)); PIP(18:0/16:0); PIP(18:0/16:1(9Z)); PIP(18:0/16:2(9Z,12Z)); PIP(18:0/18:1(11Z)); PIP(18:0/18:1(9Z)); PIP(18:0/18:2(9Z,12Z)); PIP(18:0/18:3(6Z,9Z,12Z)); PIP(18:0/18:3(9Z,12Z,15Z)); PIP(18:0/20:3(5Z,8Z,11Z)); PIP(18:0/20:3(8Z,11Z,14Z)); PIP(18:0/20:4(5Z,8Z,11Z,14Z)); PIP(18:0/20:4(8Z,11Z,14Z,17Z)); PIP(18:1(11Z)/16:0); PIP(18:1(11Z)/16:1(9Z)); PIP(18:1(11Z)/18:0); PIP(18:1(11Z)/18:1(11Z)); PIP(18:1(11Z)/18:1(9Z)); PIP(18:1(11Z)/18:2(9Z,12Z)); PIP(18:1(11Z)/18:3(6Z,9Z,12Z)); PIP(18:1(11Z)/20:3(5Z,8Z,11Z)); PIP(18:1(11Z)/20:3(8Z,11Z,14Z)); PIP(18:1(11Z)/20:4(5Z,8Z,11Z,14Z)); PIP(18:1(11Z)/20:4(8Z,11Z,14Z,17Z)); PIP(18:1(15Z)/20:1(11Z)); PIP(18:1(9Z)/16:0); PIP(18:1(9Z)/16:1(9Z)); PIP(18:1(9Z)/18:0); PIP(18:1(9Z)/18:1(11Z)); PIP(18:1(9Z)/18:1(9Z)); PIP(18:1(9Z)/18:2(9Z,12Z)); PIP(18:1(9Z)/20:1(11Z)); PIP(18:1(9Z)/20:3(5Z,8Z,11Z)); PIP(18:1(9Z)/20:3(8Z,11Z,14Z)); PIP(18:1(9Z)/20:4(5Z,8Z,11Z,14Z)); PIP(18:1(9Z)/20:4(8Z,11Z,14Z,17Z)); PIP(18:1(9Z)/18:3(6Z,9Z,12Z)); PIP(18:2(9Z,12Z)/16:0); PIP(18:2(9Z,12Z)/18:0); PIP(18:2(9Z,12Z)/18:1(11Z)); PIP(18:2(9Z,12Z)/18:1(9Z)); PIP(18:2(9Z,12Z)/18:2(9Z,12Z)); PIP(18:2(9Z,12Z)/20:0); PIP(18:2(9Z,12Z)/20:1(11Z)); PIP(18:2(9Z,12Z)/20:2(11Z,14Z)); PIP(18:2(9Z,12Z)/20:3(5Z,8Z,11Z)); PIP(18:2(9Z,12Z)/20:3(8Z,11Z,14Z)); PIP(18:3(6Z,9Z,12Z)/18:0); PIP(18:3(6Z,9Z,12Z)/18:1(11Z)); PIP(18:3(6Z,9Z,12Z)/18:1(9Z)); PIP(18:3(9Z,12Z,15Z)/18:0); PIP(20:0/18:2(9Z,12Z)); PIP(20:1(11Z)/16:0); PIP(20:1(11Z)/18:1(11Z)); PIP(20:1(11Z)/18:1(9Z)); PIP(20:1(11Z)/18:2(9Z,12Z)); PIP(20:2(11Z,14Z)/18:0); PIP(20:2(11Z,14Z)/16:0); PIP(20:2(11Z,14Z)/18:2(9Z,12Z)); PIP(20:3(5Z,8Z,11Z)/16:0); PIP(20:3(5Z,8Z,11Z)/18:0); PIP(20:3(5Z,8Z,11Z)/18:1(11Z)); PIP(20:3(5Z,8Z,11Z)/18:1(9Z)); PIP(20:3(5Z,8Z,11Z)/18:2(9Z,12Z)); PIP(20:3(8Z,11Z,14Z)/16:0); PIP(20:3(8Z,11Z,14Z)/18:0); PIP(20:3(8Z,11Z,14Z)/18:1(11Z)); PIP(20:3(8Z,11Z,14Z)/18:1(9Z)); PIP(20:3(8Z,11Z,14Z)/18:2(9Z,12Z)); PIP(20:4(5Z,8Z,11Z,14Z)/16:0); PIP(20:4(5Z,8Z,11Z,14Z)/18:0); PIP(20:4(5Z,8Z,11Z,14Z)/18:1(11Z)); PIP(20:4(5Z,8Z,11Z,14Z)/18:1(9Z)); PIP(20:4(8Z,11Z,14Z,17Z)/16:0); PIP(20:4(8Z,11Z,14Z,17Z)/18:0); PIP(20:4(8Z,11Z,14Z,17Z)/18:1(11Z)); PIP(20:4(8Z,11Z,14Z,17Z)/18:1(9Z)); PIP(22:2(13Z,16Z)/16:0); PIP(22:3(10Z,13Z,16Z)/16:2(9Z,12Z)); PIP(22:4(10Z,13Z,16Z,19Z)/16:0); PIP(22:4(7Z,10Z,13Z,16Z)/16:0); PIP(22:5(4Z,7Z,10Z,13Z,16Z)/16:0); PIP(22:5(7Z,10Z,13Z,16Z,19Z)/16:0); PIP2(16:0/16:0); PIP2(16:0/16:1(9Z)); PIP2(16:0/16:2(9Z,12Z)); PIP2(16:0/18:0); PIP2(16:0/18:1(11Z)); PIP2(16:0/18:1(9Z)); PIP2(16:0/18:2(9Z,12Z)); PIP2(16:0/20:1(11Z)); PIP2(16:0/20:2(11Z,14Z)); PIP2(16:0/20:3(5Z,8Z,11Z)); PIP2(16:0/20:3(8Z,11Z,14Z)); PIP2(16:0/20:4(5Z,8Z,11Z,14Z)); PIP2(16:0/20:4(8Z,11Z,14Z,17Z)); PIP2(16:0/22:2(13Z,16Z)); PIP2(16:0/22:3(10Z,13Z,16Z)); PIP2(16:0/22:4(10Z,13Z,16Z,19Z)); PIP2(16:0/22:4(7Z,10Z,13Z,16Z)); PIP2(16:0/22:5(4Z,7Z,10Z,13Z,16Z)); PIP2(16:0/22:5(7Z,10Z,13Z,16Z,19Z)); PIP2(16:1(9Z)/16:0); PIP2(16:1(9Z)/16:1(9Z)); PIP2(16:1(9Z)/18:0); PIP2(16:1(9Z)/18:1(11Z)); PIP2(16:1(9Z)/18:1(9Z)); PIP2(16:2(9Z,12Z)/16:0); PIP2(16:2(9Z,12Z)/18:0); PIP2(16:2(9Z,12Z)/22:3(10Z,13Z,16Z)); PIP2(18:0/16:0); PIP2(18:0/16:1(9Z)); PIP2(18:0/16:2(9Z,12Z)); PIP2(18:0/18:1(11Z)); PIP2(18:0/18:1(9Z)); PIP2(18:0/18:2(9Z,12Z)); PIP2(18:0/18:3(6Z,9Z,12Z)); PIP2(18:0/18:3(9Z,12Z,15Z)); PIP2(18:0/20:2(11Z,14Z)); PIP2(18:0/20:3(5Z,8Z,11Z)); PIP2(18:0/20:3(8Z,11Z,14Z)); PIP2(18:0/20:4(5Z,8Z,11Z,14Z)); PIP2(18:0/20:4(8Z,11Z,14Z,17Z)); PIP2(18:1(11Z)/16:0); PIP2(18:1(11Z)/16:1(9Z)); PIP2(18:1(11Z)/18:0); PIP2(18:1(11Z)/18:1(11Z)); PIP2(18:1(11Z)/18:1(9Z)); PIP2(18:1(11Z)/18:2(9Z,12Z)); PIP2(18:1(11Z)/18:3(6Z,9Z,12Z)); PIP2(18:1(11Z)/18:3(9Z,12Z,15Z)); PIP2(18:1(11Z)/20:1(11Z)); PIP2(18:1(11Z)/20:3(5Z,8Z,11Z)); PIP2(18:1(11Z)/20:3(8Z,11Z,14Z)); PIP2(18:1(11Z)/20:4(5Z,8Z,11Z,14Z)); PIP2(18:1(11Z)/20:4(8Z,11Z,14Z,17Z)); PIP2(18:1(9Z)/16:0); PIP2(18:1(9Z)/16:1(9Z)); PIP2(18:1(9Z)/18:0); PIP2(18:1(9Z)/18:1(11Z)); PIP2(18:1(9Z)/18:1(9Z)); PIP2(18:1(9Z)/18:2(9Z,12Z)); PIP2(18:1(9Z)/18:3(6Z,9Z,12Z)); PIP2(18:1(9Z)/18:3(9Z,12Z,15Z)); PIP2(18:1(9Z)/20:1(11Z)); PIP2(18:1(9Z)/20:3(5Z,8Z,11Z)); PIP2(18:1(9Z)/20:3(8Z,11Z,14Z)); PIP2(18:1(9Z)/20:4(5Z,8Z,11Z,14Z)); PIP2(18:1(9Z)/20:4(8Z,11Z,14Z,17Z)); PIP2(18:2(9Z,12Z)/16:0); PIP2(18:2(9Z,12Z)/18:0); PIP2(18:2(9Z,12Z)/18:1(11Z)); PIP2(18:2(9Z,12Z)/18:1(9Z)); PIP2(18:2(9Z,12Z)/18:2(9Z,12Z)); PIP2(18:2(9Z,12Z)/20:0); PIP2(18:2(9Z,12Z)/20:1(11Z)); PIP2(18:2(9Z,12Z)/20:2(11Z,14Z)); PIP2(18:2(9Z,12Z)/20:3(5Z,8Z,11Z)); PIP2(18:2(9Z,12Z)/20:3(8Z,11Z,14Z)); PIP2(18:3(6Z,9Z,12Z)/18:0); PIP2(18:3(6Z,9Z,12Z)/18:1(11Z)); PIP2(18:3(6Z,9Z,12Z)/18:1(9Z)); PIP2(18:3(9Z,12Z,15Z)/18:0); PIP2(18:3(9Z,12Z,15Z)/18:1(11Z)); PIP2(18:3(9Z,12Z,15Z)/18:1(9Z)); PIP2(20:0/18:2(9Z,12Z)); PIP2(20:1(11Z)/16:0); PIP2(20:1(11Z)/18:1(11Z)); PIP2(20:1(11Z)/18:1(9Z)); PIP2(20:1(11Z)/18:2(9Z,12Z)); PIP2(20:2(11Z,14Z)/16:0); PIP2(20:2(11Z,14Z)/18:0); PIP2(20:2(11Z,14Z)/18:2(9Z,12Z)); PIP2(20:3(5Z,8Z,11Z)/16:0); PIP2(20:3(5Z,8Z,11Z)/18:0); PIP2(20:3(5Z,8Z,11Z)/18:1(11Z)); PIP2(20:3(5Z,8Z,11Z)/18:1(9Z)); PIP2(20:3(5Z,8Z,11Z)/18:2(9Z,12Z)); PIP2(20:3(8Z,11Z,14Z)/16:0); PIP2(20:3(8Z,11Z,14Z)/18:0); PIP2(20:3(8Z,11Z,14Z)/18:1(11Z)); PIP2(20:3(8Z,11Z,14Z)/18:1(9Z)); PIP2(20:3(8Z,11Z,14Z)/18:2(9Z,12Z)); PIP2(20:4(5Z,8Z,11Z,14Z)/16:0); PIP2(20:4(5Z,8Z,11Z,14Z)/18:0); PIP2(20:4(5Z,8Z,11Z,14Z)/18:1(11Z)); PIP2(20:4(5Z,8Z,11Z,14Z)/18:1(9Z)); PIP2(20:4(8Z,11Z,14Z,17Z)/16:0); PIP2(20:4(8Z,11Z,14Z,17Z)/18:0); PIP2(20:4(8Z,11Z,14Z,17Z)/18:1(11Z)); PIP2(20:4(8Z,11Z,14Z,17Z)/18:1(9Z)); PIP2(22:2(13Z,16Z)/16:0); PIP2(22:3(10Z,13Z,16Z)/16:0); PIP2(22:3(10Z,13Z,16Z)/16:2(9Z,12Z)); PIP2(22:4(10Z,13Z,16Z,19Z)/16:0); PIP2(22:4(7Z,10Z,13Z,16Z)/16:0); PIP2(22:5(4Z,7Z,10Z,13Z,16Z)/16:0); PIP2(22:5(7Z,10Z,13Z,16Z,19Z)/16:0); PIP3(16:0/16:0); PIP3(16:0/16:1(9Z)); PIP3(16:0/18:1(11Z)); PIP3(16:0/18:1(9Z)); PIP3(18:0/16:1(9Z)); PIP3(18:0/18:1(11Z)); PIP3(18:0/18:1(9Z)); PIP3(18:1(11Z)/18:1(11Z)); PIP3(18:1(11Z)/18:1(9Z)); PIP3(18:1(11Z)/20:3(5Z,8Z,11Z)); PIP3(18:1(11Z)/20:3(8Z,11Z,14Z)); PIP3(18:1(9Z)/18:1(11Z)); PIP3(18:1(9Z)/18:1(9Z)); PIP3(18:1(9Z)/20:3(5Z,8Z,11Z)); PIP3(18:1(9Z)/20:3(8Z,11Z,14Z)); PIP3(18:2(9Z,12Z)/20:1(11Z)); Manganese; Adenosine triphosphate; ADP; D-myo-Inositol 1,3-bisphosphate

Pathways:
Inositol phosphate metabolism (map00562); Joubert syndrome (SMP00582); Phosphatidylinositol Phosphate Metabolism (SMP00463)

Gene Ontology:
Component: macromolecular complex; protein complex; phosphoinositide 3-kinase complex
Function: inositol or phosphatidylinositol kinase activity; binding; lipid kinase activity; phosphoinositide 3-kinase activity; 1-phosphatidylinositol-3-kinase activity; catalytic activity; transferase activity, transferring phosphorus-containing groups; kinase activity; phosphotransferase activity, alcohol group as acceptor; transferase activity
Process: phosphoinositide metabolic process; second-messenger-mediated signaling; phosphoinositide phosphorylation; metabolic process; glycerophospholipid metabolic process; phosphoinositide-mediated signaling; biological regulation; regulation of biological process; intracellular signal transduction; regulation of cellular process; signal transduction; organophosphate metabolic process; phospholipid metabolic process

References:
PMID 15489334, PMID 18691976, PMID 19369195, PMID 19413330, PMID 7628435, PMID 19050071, PMID 19270696